Ergostane derivatives

SwissLipids class SLM:000501226.
Parent class: Steroids and derivatives
ChEBI: CHEBI:50403
Subclasses: Seco-ergostanes; Ergostane sterols; Ergostane esters